Aldehyde reductase YahK (yahK, b0325, UniProt P75691)

Organism: Escherichia coli K-12 MG1655
EC: 1.1.1.2
General function: zinc ion binding
Specific function: Catalyzes the reduction of a wide range of aldehydes into their corresponding alcohols. Has a strong preference for NADPH over NADH as the electron donor. Cannot use a ketone as substrate. Is a major source of NADPH-dependent aldehyde reductase activity in E.coli. The in vivo functions of YahK has yet to be determined.

Reactions:
Alcohol + NADP <=> Aldehyde + NADPH + Hydrogen ion

Pathways:
Caprolactam degradation (ec00930); Glycerolipid metabolism (ec00561); Glycolysis / Gluconeogenesis (ec00010); Metabolic pathways (eco01100); Microbial metabolism in diverse environments (ec01120); Pentose and glucuronate interconversions (ec00040)

Gene Ontology:
Function: alcohol dehydrogenase (NADP+) activity; zinc ion binding